Ku70:Ku80 complex
Organism: Homo sapiens
Complex Portal accession: CPX-1993
Also called: Ku70:Ku86 complex; G22P1:G22P2 complex; Ku complex
Assembly: Heterodimer

Single-stranded DNA-dependent 3-prime to 5-prime ATP-dependent helicase complex which binds preferentially to fork-like ends of double-stranded DNA in a cell cycle-dependent manner. Also has 5-prime-deoxyribose-5-phosphate lyase activity, nicking DNA 3-prime of an a basic site by a mechanism involving a Schiff base covalent intermediate with the a basic site. However, its main function appears to be the recruitment of several factors with enzymatic activities to DNA double stranded breaks (DSBs). Required for DSB repair, chromosome maintenance, transcription regulation, V(D)J recombination, and activating DNA-PK.

Properties: Forms a dyad-symmetrical molecule with a preformed ring that encircles duplex DNA. The binding site can cradle two full turns of DNA while encircling only the central 3-4 base pairs. A broken DNA end is able to thread through the channel formed by the complex, whilst unbroken DNA cannot bind in this manner, ensuring exquisitely specific DSB recognition.

Gene Ontology: 5'-deoxyribose-5-phosphate lyase activity (GO:0051575); ATP binding (GO:0005524); double-stranded DNA binding (GO:0003690); Ku70:Ku80 complex (GO:0043564); recombinational repair (GO:0000725); DNA helicase activity (GO:0003678); double-strand break repair via nonhomologous end joining (GO:0006303)

Components:
XRCC6 (DNA repair protein Ku70, UniProt P12956), 1 copy
XRCC5 (DNA repair protein Ku80, UniProt P13010), 1 copy

EC: 3.6.4, 4.2.99
Reactome: R-HSA-3134809
PDB structures: 1jey, 1jeq
Evidence: physical interaction evidence used in manual assertion (ECO:0000353); intact:EBI-516722
References: PMID 12518983